Ehrlich degradation pathway from amino acid to alcohol
Pentanol isomer synthesis in engineered microorganisms. Anthony F. Cann, et al. Appl Microbiol Biotechnol. 2010 Jan;85(4):893-899. PMC2804790, F1

Ehrlich degradation pathway from amino acid to alcohol. AAT amino acid aminotransferase, KDC 2-ketoacid decarboxylase, ADH alcohol dehydrogenase, 2KG 2-ketoglutarate, Glu glutamate

Candidate Homo sapiens genes, from OCR of the figure and alias matching: ADH4, ADH5, SERPINA1, ADH1C, ADH1A, ADH1B, ADHFE1, ADH7, ADH6
